# Nkx3.2-SMAD1-SMAD4-HDAC1 complex
Organism: Mus musculus
Source: CORUM 5.0

Subunits:
- Hdac1
- Nkx3-2
- Smad1
- Smad4